Source: MetaCyc pathway diagram

Processes:
1. PRPP + gln + H2O <=> glu + 5-phospho-β-D-ribosylamine + diphosphate
   catalysed by: Ade4 (needs or is activated by Mg2+) (inhibited by ADP, ITP, Ca2+, Fe2+, ATP, GTP, AMP, Co2+, Zn2+); Ade4 (needs or is activated by Mg2+) (inhibited by ITP, ADP, Ca2+, Fe2+, ATP, AMP, GTP, Co2+, Zn2+); ATase; PurF (needs or is activated by Mg2+, GDP, GTP) (inhibited by p-mercuribenzoate, GMP, IMP, AMP, ADP, XMP, L-2-amino-4-oxo-5-chloropentanoate, 6-diazo-5-oxonorleucine, iodoacetamide)
2. ATP + 5-phospho-β-D-ribosylamine + gly => GAR + phosphate + H+ + ADP
   catalysed by: bifunctional purine biosynthetic protein ADE5,7 (needs or is activated by Mg2+, K+) (inhibited by AMP); PurD (inhibited by 5-phospho-β-D-ribosylamine, β-alanine, adenosine 5'[β,γ-methylene]triphosphate); GART [cytoplasm]
3. GAR + a 10-formyltetrahydrofolate <=> a tetrahydrofolate + FGAR + H+
   catalysed by: GART [cytoplasm]; Ade8; PurN (inhibited by N10-formyl-2,4-diaminodideazafolate, N10-(bromoacetyl)-5,8-dideazafolate, β-thiogardideazafolate)
4. ATP + FGAR + H2O + gln => FGAM + ADP + phosphate + glu + H+
   catalysed by: Ade6 [cytoplasm]; FGAMS [cytoplasm]; PurL
5. FGAM + ATP => ADP + phosphate + AIR + H+
   catalysed by: bifunctional purine biosynthetic protein ADE5,7 (needs or is activated by Mg2+, K+) (inhibited by AMP); PurM (needs or is activated by Mg2+, K+) (inhibited by phosphate, AIR, ADP); GART [cytoplasm]
6. CO2 + AIR => 2 H+ + CAIR
   catalysed by: AIRC; phosphoribosylaminoimidazole carboxylase
7. CAIR + asp + ATP => ADP + phosphate + SAICAR + H+
   catalysed by: AIRC; Ade1 (needs or is activated by Mg2+) (inhibited by AICAR, AIR, CTP, UTP); PurC (inhibited by maleate, IMP)
8. SAICAR <=> AICAR + fumarate
   catalysed by: adenylosuccinate lyase; Ade13; PurB
9. a 10-formyltetrahydrofolate + AICAR <=> FAICAR + a tetrahydrofolate
   catalysed by: bifunctional purine biosynthesis protein ADE16; bifunctional purine biosynthesis protein ADE17; PurH; ATIC
10. FAICAR <=> H2O + IMP
   catalysed by: bifunctional purine biosynthesis protein ADE17; ATIC; bifunctional purine biosynthesis protein ADE16; PurH; PurO
11. H2O + NAD+ + IMP <=> XMP + NADH + H+
   catalysed by: IMP dehydrogenase; IMPD 1 (inhibited by mizoribine 5'-monophosphate); IMPDH; GuaB (needs or is activated by ammonium, Cs+, K+, Rb+) (inhibited by 3-deaza-GMP, GMP, ribavirin-5'-monophosphate); inosine-5'-monophosphate dehydrogenase; IMPD 2
12. XMP + gln + ATP + H2O => diphosphate + AMP + 2 H+ + glu + GMP
   catalysed by: GuaA (needs or is activated by Mg2+) (inhibited by 6-diazo-5-oxonorleucine, diphosphate, N2-hydroxyguanosine 5'-monophosphate, tris, psicofuranine, acivicin, 5,5'-dithio-bis-2-nitrobenzoate, 3-bromopyruvate, p-chloromercuribenzoate); GMP synthase
13. ATP + GMP <=> GDP + ADP
   catalysed by: AT2G41880; guanylate kinase; Gmk (needs or is activated by K+, ammonium, Mg2+) (inhibited by GDP, IMP, AMP, guanosine, GTP, dXMP, dGTP)
14. IMP + asp + GTP => GDP + phosphate + 2 H+ + adenylo-succinate
   catalysed by: Ade12 (needs or is activated by Mg2+) (inhibited by ATP, chloride, AMP, GMP, Mn2+, Zn2+, GDP, hydroxylamine, ADP); PurA (needs or is activated by Mg2+) (inhibited by ppGpp, Zn2+, ppGp); AT3G57610
15. adenylo-succinate <=> AMP + fumarate
   catalysed by: adenylosuccinate lyase; PurB; Ade13
16. a reduced thioredoxin + ADP => H2O + an oxidized thioredoxin + dADP
   catalysed by: RDPR-I (NrdB, NrdA); ribonucleoside-diphosphate reductase (AT2G21790, AT3G23580); ribonucleoside-diphosphate reductase (ribonucleoside-diphosphate reductase, small subunit R2, ribonucleoside-diphosphate reductase, small subunit R4, ribonucleoside-diphosphate reductase, large subunit R1)
17. dADP + ATP => dATP + ADP
   catalysed by: nucleoside diphosphate kinase (NDK A, NDK B); Ndk; AT4G09320; nucleoside diphosphate kinase
18. GDP + a reduced thioredoxin => H2O + an oxidized thioredoxin + dGDP
   catalysed by: ribonucleoside-diphosphate reductase (ribonucleoside-diphosphate reductase, small subunit R2, ribonucleoside-diphosphate reductase, small subunit R4, ribonucleoside-diphosphate reductase, large subunit R1); ribonucleoside-diphosphate reductase (AT2G21790, AT3G23580); RDPR-I (NrdB, NrdA)
19. dGDP + ATP => ADP + dGTP
   catalysed by: Ndk; nucleoside diphosphate kinase (NDK A, NDK B); Adk; AT4G09320; nucleoside diphosphate kinase
20. GDP + ATP => GTP + ADP
   catalysed by: Adk; AT4G09320; nucleoside diphosphate kinase; Ndk; nucleoside diphosphate kinase (NDK A, NDK B)
21. ATP + AMP <=> 2 ADP
   catalysed by: AK 5; Adk (needs or is activated by Mg2+) (inhibited by Ap5A, Bz2ATP); YDR226W; AT5G60340

Pathway name: superpathway of purine nucleotides de novo biosynthesis I

Identifier: PWY-841
